NEUROG3 (Homo sapiens): relations recorded in Comparative Toxicogenomics Database

NEUROG3 is affected by N(alpha)-methyl-L-tryptophan [PMID 31054353]; O-methyleugenol [PMID 32234424]; Resveratrol [PMID 23557933]; aflatoxin B1 [PMID 22100608, 32234424]; atrazine [PMID 22378314]; benzo[a]pyrene [PMID 27901495, 32234424]; cadmium atom [PMID 35301059]; diazinon [PMID 22964155]; disodium selenite [PMID 18175754]; fonofos [PMID 22847954]; parathion [PMID 22847954]; polychlorobiphenyl [PMID 21334430]; sodium arsenite [PMID 19615344, 28589171]; sulforaphane [PMID 26833863]; terbufos [PMID 22847954].